1-octadecanoyl-2-(4Z,7Z,10Z,13Z,16Z,19Z-docosahexaenoyl)-sn-glycerol (cpd40813) in ModelSEED biochemistry

formula C43H72O5, charge 0; SMILES CC/C=C\C/C=C\C/C=C\C/C=C\C/C=C\C/C=C\CCC(=O)O[C@@H](CO)COC(=O)CCCCCCCCCCCCCCCCC; InChIKey LBDXVTOFXXDOGH-KXYFHQNYSA-N

Synonyms: (2S)-1-hydroxy-3-(octadecanoyloxy)propan-2-yl (4Z,7Z,10Z,13Z,16Z,19Z)-docosa-4,7,10,13,16,19-hexaenoate; (2S)-1-hydroxy-3-(stearoyloxy)propan-2-yl (4Z,7Z,10Z,13Z,16Z,19Z)-docosa-4,7,10,13,16,19-hexaenoate; 1-Stearoyl-2-docosahexaenoyl-sn-glycerol; DAG 18:0/22:6(omega-3)/0:0; DAG(18:0/22:6); DAG(18:0/22:6n3); DAG(18:0/22:6omega3); DAG(40:6)

ChEBI 77129

Formed in:
- H2O + 1-octadecanoyl-2-(4Z,7Z,10Z,13Z,16Z,19Z-docosahexaenoyl)-sn-glycero-3-phosphate => Phosphate + 1-octadecanoyl-2-(4Z,7Z,10Z,13Z,16Z,19Z-docosahexaenoyl)-sn-glycerol (rxn51699)
Consumed in:
- ATP + 1-octadecanoyl-2-(4Z,7Z,10Z,13Z,16Z,19Z-docosahexaenoyl)-sn-glycerol <=> ADP + H+ + 1-octadecanoyl-2-(4Z,7Z,10Z,13Z,16Z,19Z-docosahexaenoyl)-sn-glycero-3-phosphate (rxn51156)